epigallocatechin gallate (part 12 of 12)
Homo sapiens, Comparative Toxicogenomics Database, MeSH C045651

- epigallocatechin gallate inhibits the reaction [sodium arsenite results in increased negative regulation of cell population proliferation], in Kidney, Cell Line, Tumor (PMID 38146662)
- epigallocatechin gallate promotes the reaction [Warfarin inhibits the reaction [Hydrogen Peroxide results in increased negative regulation of cell population proliferation]], in Human Umbilical Vein Endothelial Cells (PMID 36162953)
- epigallocatechin gallate results in increased negative regulation of cell population proliferation, in HT29 Cells (PMID 32512070)
- HIF1A protein promotes the reaction [epigallocatechin gallate promotes the reaction [Warfarin inhibits the reaction [Hydrogen Peroxide results in increased negative regulation of cell population proliferation]]], in Human Umbilical Vein Endothelial Cells (PMID 36162953)
- epigallocatechin gallate inhibits the reaction [tert-Butylhydroperoxide affects negative regulation of glucose transmembrane transport], in Placenta, Cell Line (PMID 24432408, 24513520)
- [epigallocatechin gallate co-treated with gallocatechol co-treated with epicatechin gallate co-treated with Catechin analog] results in increased negative regulation of hydrogen peroxide biosynthetic process, in Neutrophils, Cells, Cultured (PMID 26187476)
- epigallocatechin gallate results in increased negative regulation of hydrogen peroxide biosynthetic process, in Neutrophils, Cells, Cultured (PMID 26187476)
- [epigallocatechin gallate co-treated with Quercetin] promotes the reaction [Docetaxel results in increased negative regulation of mitotic cell cycle], in Pancreas, Cell Line, Tumor (PMID 25655047)
- epigallocatechin gallate results in increased negative regulation of mitotic cell cycle, in HT29 Cells (PMID 32512070)
- epigallocatechin gallate affects negative regulation of receptor signaling pathway via JAK-STAT, in Pancreas, Cell Line, Tumor (PMID 22348037)
- [arsenite co-treated with epigallocatechin gallate] results in increased negative regulation of transferase activity, in HaCaT Cells (PMID 29572906)
- CYFIP2 protein inhibits the reaction [epigallocatechin gallate inhibits the reaction [Hydrogen Peroxide results in increased positive regulation of apoptotic process]], in Eye, Retina, Retinal Pigment Epithelium, Cell Line (PMID 39667565)
- epigallocatechin gallate affects positive regulation of apoptotic process, in Pancreas, Cell Line, Tumor (PMID 22348037)
- epigallocatechin gallate inhibits the reaction [Hydrogen Peroxide results in increased positive regulation of apoptotic process], in Eye, Retina, Retinal Pigment Epithelium, Cell Line (PMID 39667565)
- epigallocatechin gallate promotes the reaction [Quercetin results in increased positive regulation of apoptotic process], in Mammary Glands, Human, Cell Line, Tumor (PMID 19017364)
- epigallocatechin gallate results in increased positive regulation of apoptotic process, in HT29 Cells (PMID 32512070)
- Gemcitabine promotes the reaction [epigallocatechin gallate affects positive regulation of apoptotic process], in Pancreas, Cell Line, Tumor (PMID 22348037)
- STAT3 protein affects the reaction [epigallocatechin gallate affects positive regulation of apoptotic process], in Pancreas, Cell Line, Tumor (PMID 22348037)
- tofacitinib promotes the reaction [epigallocatechin gallate affects positive regulation of apoptotic process], in Pancreas, Cell Line, Tumor (PMID 22348037)
- epigallocatechin gallate results in increased positive regulation of cell death, in Neutrophils, Cells, Cultured (PMID 26187476)
- epigallocatechin gallate results in increased positive regulation of cell death, in Mammary Glands, Human, Cell Line, Tumor (PMID 23664836)
- epigallocatechin gallate inhibits the reaction [Acrylamide affects positive regulation of cell population proliferation], in Hep G2 Cells (PMID 24508477)
- epigallocatechin gallate promotes the reaction [Quercetin results in decreased positive regulation of cell population proliferation], in MCF-7 Cells (PMID 19017364)
- epigallocatechin gallate promotes the reaction [Warfarin inhibits the reaction [Hydrogen Peroxide results in increased positive regulation of cell population proliferation]], in Human Umbilical Vein Endothelial Cells (PMID 36162953)
- epigallocatechin gallate results in decreased positive regulation of cell population proliferation, in MCF-7 Cells (PMID 23664836)
- HIF1A protein promotes the reaction [epigallocatechin gallate promotes the reaction [Warfarin inhibits the reaction [Hydrogen Peroxide results in increased positive regulation of cell population proliferation]]], in Human Umbilical Vein Endothelial Cells (PMID 36162953)
- epigallocatechin gallate inhibits the reaction [[EGF protein results in increased positive regulation of cholesterol biosynthetic process] which results in increased abundance of Cholesterol Esters], in MCF-7 Cells (PMID 12931129)
- epigallocatechin gallate inhibits the reaction [arsenite results in increased positive regulation of cytolysis], in HaCaT Cells (PMID 29572906)
- 1-(6-((3-methoxyestra-1,3,5(10)-trien-17-yl)amino)hexyl)-1H-pyrrole-2,5-dione inhibits the reaction [epigallocatechin gallate results in increased positive regulation of cytosolic calcium ion concentration involved in phospholipase C-activating G protein-coupled signaling pathway], in Hepatocytes, Cell Line, Tumor (PMID 26341291)
- 2-aminoethoxydiphenyl borate inhibits the reaction [epigallocatechin gallate results in increased positive regulation of cytosolic calcium ion concentration involved in phospholipase C-activating G protein-coupled signaling pathway], in Hepatocytes, Cell Line, Tumor (PMID 26341291)
- Egtazic Acid inhibits the reaction [epigallocatechin gallate results in increased positive regulation of cytosolic calcium ion concentration involved in phospholipase C-activating G protein-coupled signaling pathway], in Hepatocytes, Cell Line, Tumor (PMID 26341291)
- epigallocatechin gallate results in increased positive regulation of cytosolic calcium ion concentration involved in phospholipase C-activating G protein-coupled signaling pathway, in Hepatocytes, Cell Line, Tumor (PMID 26341291)
- arsenite promotes the reaction [epigallocatechin gallate results in increased positive regulation of DNA catabolic process], in HaCaT Cells (PMID 29572906)
- epigallocatechin gallate promotes the reaction [arsenite results in increased positive regulation of DNA catabolic process], in HaCaT Cells (PMID 29572906)
- epigallocatechin gallate results in increased positive regulation of DNA catabolic process, in HaCaT Cells (PMID 29572906)
- epigallocatechin gallate inhibits the reaction [[EGF protein results in increased positive regulation of fatty acid biosynthetic process] which results in increased abundance of Fatty Acids, Nonesterified], in MCF-7 Cells (PMID 12931129)
- epigallocatechin gallate results in decreased positive regulation of glucose import, in Mammary Glands, Human, Cell Line, Tumor (PMID 23664836)
- [epigallocatechin gallate results in decreased positive regulation of glucose import] which results in decreased uptake of Deoxyglucose, in Mammary Glands, Human, Cell Line, Tumor (PMID 23664836)
- epigallocatechin gallate results in increased positive regulation of glutathione peroxidase activity, in Neutrophils, Cells, Cultured (PMID 26187476)
- [epigallocatechin gallate co-treated with gallocatechol co-treated with epicatechin gallate co-treated with Catechin analog] inhibits the reaction [Tetradecanoylphorbol Acetate results in increased positive regulation of hydrogen peroxide biosynthetic process], in Neutrophils, Cells, Cultured (PMID 26187476)
- epigallocatechin gallate inhibits the reaction [Tetradecanoylphorbol Acetate results in increased positive regulation of hydrogen peroxide biosynthetic process], in Neutrophils, Cells, Cultured (PMID 26187476)
- [epigallocatechin gallate co-treated with gallocatechol co-treated with epicatechin gallate co-treated with Catechin analog] inhibits the reaction [N-Formylmethionine Leucyl-Phenylalanine results in increased positive regulation of neutrophil chemotaxis], in Neutrophils, Cells, Cultured (PMID 26187476)
- epigallocatechin gallate inhibits the reaction [N-Formylmethionine Leucyl-Phenylalanine results in increased positive regulation of neutrophil chemotaxis], in Neutrophils, Cells, Cultured (PMID 26187476)
- [epigallocatechin gallate co-treated with gallocatechol co-treated with epicatechin gallate co-treated with Catechin analog] inhibits the reaction [Lipopolysaccharides results in increased positive regulation of nitric oxide biosynthetic process], in Neutrophils, Cells, Cultured (PMID 26187476)
- epigallocatechin gallate inhibits the reaction [Lipopolysaccharides results in increased positive regulation of nitric oxide biosynthetic process], in Neutrophils, Cells, Cultured (PMID 26187476)
- [epigallocatechin gallate co-treated with gallocatechol co-treated with epicatechin gallate co-treated with Catechin analog] promotes the reaction [Zymosan results in increased positive regulation of phagocytosis], in Neutrophils, Cells, Cultured (PMID 26187476)
- epigallocatechin gallate promotes the reaction [Zymosan results in increased positive regulation of phagocytosis], in Neutrophils, Cells, Cultured (PMID 26187476)
- [arsenite co-treated with epigallocatechin gallate] results in increased positive regulation of protein localization to nucleus, in HaCaT Cells (PMID 29572906)
- [[arsenite co-treated with epigallocatechin gallate] results in increased positive regulation of protein localization to nucleus] which affects the localization of KEAP1 protein, in HaCaT Cells (PMID 29572906)
- arsenite inhibits the reaction [epigallocatechin gallate results in increased positive regulation of protein localization to nucleus], in HaCaT Cells (PMID 29572906)
- arsenite inhibits the reaction [[epigallocatechin gallate results in increased positive regulation of protein localization to nucleus] which affects the localization of NFE2L2 protein], in HaCaT Cells (PMID 29572906)
- arsenite inhibits the reaction [[epigallocatechin gallate results in increased positive regulation of protein localization to nucleus] which affects the localization of NFE2L2 protein modified form], in HaCaT Cells (PMID 29572906)
- epigallocatechin gallate inhibits the reaction [arsenite results in increased positive regulation of protein localization to nucleus], in HaCaT Cells (PMID 29572906)
- epigallocatechin gallate inhibits the reaction [[arsenite results in increased positive regulation of protein localization to nucleus] which affects the localization of NFE2L2 protein], in HaCaT Cells (PMID 29572906)
- epigallocatechin gallate inhibits the reaction [[arsenite results in increased positive regulation of protein localization to nucleus] which affects the localization of NFE2L2 protein modified form], in HaCaT Cells (PMID 29572906)
- epigallocatechin gallate results in increased positive regulation of protein localization to nucleus, in HaCaT Cells (PMID 29572906)
- [epigallocatechin gallate results in increased positive regulation of protein localization to nucleus] which affects the localization of NFE2L2 protein, in HaCaT Cells (PMID 29572906)
- [epigallocatechin gallate results in increased positive regulation of protein localization to nucleus] which affects the localization of NFE2L2 protein modified form, in HaCaT Cells (PMID 29572906)
- epigallocatechin gallate inhibits the reaction [sodium arsenite results in increased positive regulation of reactive oxygen species biosynthetic process], in Kidney, Cell Line, Tumor, Kidney Tubules, Proximal, Cell Line (PMID 38146662)
- epigallocatechin gallate promotes the reaction [Warfarin inhibits the reaction [Hydrogen Peroxide results in increased positive regulation of reactive oxygen species biosynthetic process]], in Human Umbilical Vein Endothelial Cells (PMID 36162953)
- HIF1A protein promotes the reaction [epigallocatechin gallate promotes the reaction [Warfarin inhibits the reaction [Hydrogen Peroxide results in increased positive regulation of reactive oxygen species biosynthetic process]]], in Human Umbilical Vein Endothelial Cells (PMID 36162953)
- [epigallocatechin gallate co-treated with gallocatechol co-treated with epicatechin gallate co-treated with Catechin analog] promotes the reaction [N-Formylmethionine Leucyl-Phenylalanine results in increased positive regulation of release of sequestered calcium ion into cytosol], in Neutrophils, Cells, Cultured (PMID 26187476)
- [Thapsigargin results in increased positive regulation of release of sequestered calcium ion into cytosol] which results in decreased susceptibility to epigallocatechin gallate, in Hepatocytes, Cell Line, Tumor (PMID 26341291)
- [epigallocatechin gallate co-treated with gallocatechol co-treated with epicatechin gallate co-treated with Catechin analog] inhibits the reaction [Tetradecanoylphorbol Acetate results in increased positive regulation of superoxide anion generation], in Neutrophils, Cells, Cultured (PMID 26187476)
- [epigallocatechin gallate co-treated with gallocatechol co-treated with epicatechin gallate co-treated with Catechin analog] inhibits the reaction [Zymosan results in increased positive regulation of superoxide anion generation], in Neutrophils, Cells, Cultured (PMID 26187476)
- epigallocatechin gallate inhibits the reaction [Tetradecanoylphorbol Acetate results in increased positive regulation of superoxide anion generation], in Neutrophils, Cells, Cultured (PMID 26187476)
- [epigallocatechin gallate co-treated with gallocatechol co-treated with epicatechin gallate co-treated with Catechin analog] results in increased positive regulation of superoxide dismutase activity, in Neutrophils, Cells, Cultured (PMID 26187476)
- epigallocatechin gallate inhibits the reaction [arsenite results in increased positive regulation of superoxide dismutase activity], in HaCaT Cells (PMID 29572906)
- epigallocatechin gallate results in increased positive regulation of superoxide dismutase activity, in Neutrophils, Cells, Cultured (PMID 26187476)
- epigallocatechin gallate results in increased protein homooligomerization, in Neurons, Cell Line, Tumor (PMID 36535315)
- [epigallocatechin gallate results in increased protein homooligomerization] promotes the reaction [MELT protein binds to MELT protein], in Neurons, Cell Line, Tumor (PMID 36535315)
- epigallocatechin gallate affects protein import into nucleus, in Kidney, Cell Line, Tumor, Intracellular Space (PMID 39313106)
- [epigallocatechin gallate affects protein import into nucleus] which results in increased import of TFEB protein, in Kidney, Cell Line, Tumor, Intracellular Space (PMID 39313106)
- epigallocatechin gallate results in increased protein oxidation, in A549 Cells (PMID 35218280)
- Acetylcysteine inhibits the reaction [epigallocatechin gallate promotes the reaction [leptomycin B results in increased reactive oxygen species biosynthetic process]], in Lung, Cell Line, Tumor (PMID 25922640)
- BMAL1 protein affects the reaction [[Gallic Acid co-treated with gallocatechol co-treated with epigallocatechin gallate co-treated with epicatechin gallate] inhibits the reaction [Hydrogen Peroxide results in increased reactive oxygen species biosynthetic process]], in Neurons, Cell Line, Tumor (PMID 29061316)
- epigallocatechin gallate affects reactive oxygen species biosynthetic process, in Bronchi, Epithelial Cells, Cell Line, Transformed (PMID 25649257)
- [epigallocatechin gallate co-treated with leptomycin B] results in increased reactive oxygen species biosynthetic process, in Lung, Cell Line, Tumor (PMID 25922640)
- epigallocatechin gallate inhibits the reaction [Particulate Matter results in increased reactive oxygen species biosynthetic process], in Dermis, Fibroblasts, Cells, Cultured, Intracellular Space (PMID 31252129)
- [Gallic Acid co-treated with gallocatechol co-treated with epigallocatechin gallate co-treated with epicatechin gallate] inhibits the reaction [Hydrogen Peroxide results in increased reactive oxygen species biosynthetic process], in Neurons, Cell Line, Tumor (PMID 29061316)
- epigallocatechin gallate inhibits the reaction [[MELT protein affects reactive oxygen species metabolic process] which results in increased abundance of Reactive Oxygen Species], in Neurons, Cell Line, Tumor (PMID 36535315)
- epigallocatechin gallate affects regulation of cellular metabolic process, in HT29 Cells (PMID 32512070)
- [epigallocatechin gallate affects regulation of cellular metabolic process] which affects the abundance of Glycerophosphates, in HT29 Cells (PMID 32512070)
- [epigallocatechin gallate affects regulation of cellular metabolic process] which affects the abundance of Lysophosphatidylcholines, in HT29 Cells (PMID 32512070)
- [epigallocatechin gallate affects regulation of cellular metabolic process] which affects the abundance of Phosphatidylethanolamines, in HT29 Cells (PMID 32512070)
- [epigallocatechin gallate affects regulation of cellular metabolic process] which affects the abundance of Phosphatidylinositols, in HT29 Cells (PMID 32512070)
- [epigallocatechin gallate affects regulation of cellular metabolic process] which affects the abundance of Sphingosine, in HT29 Cells (PMID 32512070)
- [epigallocatechin gallate affects regulation of cellular metabolic process] which results in decreased abundance of 5-hydroxyindomethacin, in HT29 Cells (PMID 32512070)
- [epigallocatechin gallate affects regulation of cellular metabolic process] which results in decreased abundance of 5'-methylthioadenosine, in HT29 Cells (PMID 32512070)
- [epigallocatechin gallate affects regulation of cellular metabolic process] which results in decreased abundance of 5-ribofuranosylpicolinamide adenine dinucleotide, in HT29 Cells (PMID 32512070)
- [epigallocatechin gallate affects regulation of cellular metabolic process] which results in decreased abundance of 9-carboxymethoxymethylguanine, in HT29 Cells (PMID 32512070)
- [epigallocatechin gallate affects regulation of cellular metabolic process] which results in decreased abundance of Acetylcarnitine, in HT29 Cells (PMID 32512070)
- [epigallocatechin gallate affects regulation of cellular metabolic process] which results in decreased abundance of Anthocyanins, in HT29 Cells (PMID 32512070)
- [epigallocatechin gallate affects regulation of cellular metabolic process] which results in decreased abundance of Creatine, in HT29 Cells (PMID 32512070)
- [epigallocatechin gallate affects regulation of cellular metabolic process] which results in decreased abundance of Cytochalasins, in HT29 Cells (PMID 32512070)
- [epigallocatechin gallate affects regulation of cellular metabolic process] which results in decreased abundance of decahydro-3-hydroxy-5-(5'-hydroxyoctyl)-2-methylquinoline, in HT29 Cells (PMID 32512070)
- [epigallocatechin gallate affects regulation of cellular metabolic process] which results in decreased abundance of Dinucleoside Phosphates, in HT29 Cells (PMID 32512070)
- [epigallocatechin gallate affects regulation of cellular metabolic process] which results in decreased abundance of Ethanolamines, in HT29 Cells (PMID 32512070)
- [epigallocatechin gallate affects regulation of cellular metabolic process] which results in decreased abundance of Flavin-Adenine Dinucleotide, in HT29 Cells (PMID 32512070)
- [epigallocatechin gallate affects regulation of cellular metabolic process] which results in decreased abundance of gingerglycolipid C, in HT29 Cells (PMID 32512070)
- [epigallocatechin gallate affects regulation of cellular metabolic process] which results in decreased abundance of Glutamic Acid, in HT29 Cells (PMID 32512070)
- [epigallocatechin gallate affects regulation of cellular metabolic process] which results in decreased abundance of Glutathione, in HT29 Cells (PMID 32512070)
- [epigallocatechin gallate affects regulation of cellular metabolic process] which results in decreased abundance of Glycerylphosphorylcholine, in HT29 Cells (PMID 32512070)
- [epigallocatechin gallate affects regulation of cellular metabolic process] which results in decreased abundance of Glycosides, in HT29 Cells (PMID 32512070)
- [epigallocatechin gallate affects regulation of cellular metabolic process] which results in decreased abundance of hydroxyhomodestruxin B, in HT29 Cells (PMID 32512070)
- [epigallocatechin gallate affects regulation of cellular metabolic process] which results in decreased abundance of Indoles, in HT29 Cells (PMID 32512070)
- [epigallocatechin gallate affects regulation of cellular metabolic process] which results in decreased abundance of lysophosphatidylethanolamine, in HT29 Cells (PMID 32512070)
- [epigallocatechin gallate affects regulation of cellular metabolic process] which results in decreased abundance of methionine sulfoxide, in HT29 Cells (PMID 32512070)
- [epigallocatechin gallate affects regulation of cellular metabolic process] which results in decreased abundance of N(1)-methylnicotinamide, in HT29 Cells (PMID 32512070)
- [epigallocatechin gallate affects regulation of cellular metabolic process] which results in decreased abundance of N-Acetylneuraminic Acid, in HT29 Cells (PMID 32512070)
- [epigallocatechin gallate affects regulation of cellular metabolic process] which results in decreased abundance of NAD, in HT29 Cells (PMID 32512070)
- [epigallocatechin gallate affects regulation of cellular metabolic process] which results in decreased abundance of narasin, in HT29 Cells (PMID 32512070)
- [epigallocatechin gallate affects regulation of cellular metabolic process] which results in decreased abundance of Phosphatidylserines, in HT29 Cells (PMID 32512070)
- [epigallocatechin gallate affects regulation of cellular metabolic process] which results in decreased abundance of Phosphocreatine, in HT29 Cells (PMID 32512070)
- [epigallocatechin gallate affects regulation of cellular metabolic process] which results in decreased abundance of Phosphorylcholine, in HT29 Cells (PMID 32512070)
- [epigallocatechin gallate affects regulation of cellular metabolic process] which results in decreased abundance of Proline, in HT29 Cells (PMID 32512070)
- [epigallocatechin gallate affects regulation of cellular metabolic process] which results in decreased abundance of Pyrrolidinones, in HT29 Cells (PMID 32512070)
- [epigallocatechin gallate affects regulation of cellular metabolic process] which results in decreased abundance of Riboflavin, in HT29 Cells (PMID 32512070)
- [epigallocatechin gallate affects regulation of cellular metabolic process] which results in decreased abundance of sarsasapogenin, in HT29 Cells (PMID 32512070)
- [epigallocatechin gallate affects regulation of cellular metabolic process] which results in decreased abundance of Sesterterpenes, in HT29 Cells (PMID 32512070)
- [epigallocatechin gallate affects regulation of cellular metabolic process] which results in decreased abundance of Spermidine, in HT29 Cells (PMID 32512070)
- [epigallocatechin gallate affects regulation of cellular metabolic process] which results in decreased abundance of Taurine, in HT29 Cells (PMID 32512070)
- [epigallocatechin gallate affects regulation of cellular metabolic process] which results in decreased abundance of UDP-galacturonic acid, in HT29 Cells (PMID 32512070)
- [epigallocatechin gallate affects regulation of cellular metabolic process] which results in decreased abundance of Uridine, in HT29 Cells (PMID 32512070)
- [epigallocatechin gallate affects regulation of cellular metabolic process] which results in decreased abundance of Uridine Diphosphate, in HT29 Cells (PMID 32512070)
- [epigallocatechin gallate affects regulation of cellular metabolic process] which results in decreased abundance of Uridine Diphosphate Glucose, in HT29 Cells (PMID 32512070)
- [epigallocatechin gallate affects regulation of cellular metabolic process] which results in decreased abundance of Uridine Diphosphate Glucuronic Acid, in HT29 Cells (PMID 32512070)
- [epigallocatechin gallate affects regulation of cellular metabolic process] which results in decreased abundance of Uridine Diphosphate N-Acetylglucosamine, in HT29 Cells (PMID 32512070)
- [epigallocatechin gallate affects regulation of cellular metabolic process] which results in decreased abundance of Uridine Diphosphate Xylose, in HT29 Cells (PMID 32512070)
- [epigallocatechin gallate affects regulation of cellular metabolic process] which results in increased abundance of Anisoles, in HT29 Cells (PMID 32512070)
- [epigallocatechin gallate affects regulation of cellular metabolic process] which results in increased abundance of Cholecalciferol, in HT29 Cells (PMID 32512070)
- [epigallocatechin gallate affects regulation of cellular metabolic process] which results in increased abundance of Citric Acid, in HT29 Cells (PMID 32512070)
- [epigallocatechin gallate affects regulation of cellular metabolic process] which results in increased abundance of mitiglinide, in HT29 Cells (PMID 32512070)
- [epigallocatechin gallate affects regulation of cellular metabolic process] which results in increased abundance of Phosphatidylcholines, in HT29 Cells (PMID 32512070)
- [epigallocatechin gallate affects regulation of cellular metabolic process] which results in increased abundance of polyoxyethylene 40 stearate, in HT29 Cells (PMID 32512070)
- [epigallocatechin gallate affects regulation of cellular metabolic process] which results in increased abundance of retinylglucuronide, in HT29 Cells (PMID 32512070)
- [epigallocatechin gallate affects regulation of cellular metabolic process] which results in increased abundance of tomatidine, in HT29 Cells (PMID 32512070)
- epigallocatechin gallate inhibits the reaction [sodium arsenite affects regulation of histone H3-K27 acetylation], in Kidney, Cell Line, Tumor (PMID 38146662)
- epigallocatechin gallate inhibits the reaction [sodium arsenite affects regulation of histone H3-K27 methylation], in Kidney, Cell Line, Tumor (PMID 38146662)
- BMAL1 protein affects the reaction [[Gallic Acid co-treated with gallocatechol co-treated with epigallocatechin gallate co-treated with epicatechin gallate] inhibits the reaction [Hydrogen Peroxide affects regulation of mitochondrial membrane potential]], in Neurons, Cell Line, Tumor (PMID 29061316)
- [Decitabine co-treated with epigallocatechin gallate] affects regulation of mitochondrial membrane potential, in HL-60 Cells (PMID 18250043)
- [Decitabine co-treated with epigallocatechin gallate] affects regulation of mitochondrial membrane potential, in K562 Cells (PMID 18250043)
- epigallocatechin gallate affects regulation of mitochondrial membrane potential, in Colon, Cell Line, Tumor (PMID 23954321)
- epigallocatechin gallate inhibits the reaction [bisphenol A affects regulation of mitochondrial membrane potential], in Brain (PMID 35439536)
- [Gallic Acid co-treated with gallocatechol co-treated with epigallocatechin gallate co-treated with epicatechin gallate] inhibits the reaction [Hydrogen Peroxide affects regulation of mitochondrial membrane potential], in Neurons, Cell Line, Tumor (PMID 29061316)
- epigallocatechin gallate inhibits the reaction [Nitroprusside results in increased release of cytochrome c from mitochondria], in Dental Pulp, Cells (PMID 23665936)
- epigallocatechin gallate results in increased vesicle organization, in Kidney, Cell Line, Tumor, Intracellular Space (PMID 39313106)
- epigallocatechin gallate inhibits the reaction [Ozone results in increased viral life cycle], in Nose, Epithelial Cells, Cells, Cultured (PMID 22496898)
- 3-methyladenine inhibits the reaction [epigallocatechin gallate results in decreased wound healing, spreading of cells], in Kidney, Cell Line, Tumor (PMID 39313106)
- epigallocatechin gallate results in decreased wound healing, spreading of cells, in Kidney, Cell Line, Tumor (PMID 39313106)
- TFEB protein affects the reaction [epigallocatechin gallate results in decreased wound healing, spreading of cells], in Kidney, Cell Line, Tumor (PMID 39313106)
- epigallocatechin gallate affects the reaction [[Doxorubicin affects xenobiotic transmembrane transport] which affects the export of calcein AM], in A549 Cells (PMID 35218280)
